Trans-cinnamate biosynthesis in Pisum sativum (Garden pea) (Lathyrus oleraceus)

Class: Phenylpropanoid metabolism

Sub-pathway: trans-cinnamate from L-phenylalanine
Step 1 of 1: Phenylalanine ammonia-lyase 1, gene PAL1, UniProt Q01861, EC 4.3.1.24
  L-phenylalanine = (E)-cinnamate + NH4(+) [RHEA:21384]
  Location: Cytoplasm
  Function: This is a key enzyme of plant metabolism catalyzing the first reaction in the biosynthesis from L-phenylalanine of a wide variety of natural products based on the phenylpropane skeleton.
  Evidence for the pathway: curator inference
Step 1 of 1: Phenylalanine ammonia-lyase 2, gene PAL2, UniProt Q04593, EC 4.3.1.24
  L-phenylalanine = (E)-cinnamate + NH4(+) [RHEA:21384]
  Location: Cytoplasm
  Function: This is a key enzyme of plant metabolism catalyzing the first reaction in the biosynthesis from L-phenylalanine of a wide variety of natural products based on the phenylpropane skeleton.
  Evidence for the pathway: curator inference
